Adenosylcobalamin biosynthesis in Pseudomonas putida (strain GB-1)

Class: Cofactor biosynthesis

Member: Cobyric acid synthase, gene cobQ (PputGB1_1276), UniProt B0KT65
  Function: Catalyzes amidations at positions B, D, E, and G on adenosylcobyrinic A,C-diamide. NH(2) groups are provided by glutamine, and one molecule of ATP is hydrogenolyzed for each amidation.
  Evidence for the pathway: by sequence model

Sub-pathway: cob(II)yrinate a,c-diamide from sirohydrochlorin (anaerobic route)
Step 6 of 10: Cobalt-precorrin-5B C(1)-methyltransferase, gene cbiD (PputGB1_4887), UniProt B0KK08, EC 2.1.1.195
  Co-precorrin-5B + S-adenosyl-L-methionine = Co-precorrin-6A + S-adenosyl-L-homocysteine [RHEA:26285]
  Evidence for the pathway: by sequence model

Sub-pathway: adenosylcobalamin from cob(II)yrinate a,c-diamide
Step 7 of 7: Adenosylcobinamide-GDP ribazoletransferase, gene cobS (PputGB1_1280), UniProt B0KT69, EC 2.7.8.26
  alpha-ribazole + adenosylcob(III)inamide-GDP = adenosylcob(III)alamin + GMP + H(+) [RHEA:16049]
  alpha-ribazole 5'-phosphate + adenosylcob(III)inamide-GDP = adenosylcob(III)alamin 5'-phosphate + GMP + H(+) [RHEA:23560]
  Cofactors: Mg(2+)
  Location: Cell inner membrane; Multi-pass membrane protein
  Function: Joins adenosylcobinamide-GDP and alpha-ribazole to generate adenosylcobalamin (Ado-cobalamin). Also synthesizes adenosylcobalamin 5'-phosphate from adenosylcobinamide-GDP and alpha-ribazole 5'-phosphate.
  Evidence for the pathway: by sequence model
